5'-AMP-activated protein kinase complex (AMPK)
Organism: Mammalia
Source: CORUM 5.0

Subunits:
Prkaa2
Prkab2
Prkag1